Regulon: L13_leader regulon
Species: Streptococcus uberis 0140J
Database: RegPrecise 3
Biological process: Ribosome biogenesis
Regulator family: RF00555
Regulog: L13_leader - Streptococcaceae
Regulator type: RNA regulatory element
Size: 2 genes in 1 operons
Method: comparative genomics reconstruction; positions are relative to the first gene's start codon

Regulated operons:
- rplM-rpsI. Element: GTATTGTTTACCCCA... at -111 (score 53.6). Genes: rplM (SUB0276): LSU ribosomal protein L13p (L13Ae); rpsI (SUB0277): SSU ribosomal protein S9p (S16e).
